Pathway figure: Association between High Interferon-Gamma Production in Avian Tuberculin-Stimulated Blood from Mycobacterium avium subsp. paratuberculosis-Infected Cattle and Candidate Genes Implicated in Necroptosis
Paper: Association between High Interferon-Gamma Production in Avian Tuberculin-Stimulated Blood from Mycobacterium avium subsp. paratuberculosis-Infected Cattle and Candidate Genes Implicated in Necroptosis. Gerard Badia-Bringué, et al. Microorganisms. 2023 Jul;11(7):1817. PMC10384200, F4
Candidate Homo sapiens genes, from OCR of the figure and alias matching: TNF, FES, IFNR, FADD, H2AX, TRAF3, IRF3, SPATA2, CYLD, BID, USP21, RIPK3, MLKL, PYGL, POR, OSM, HMGB1, IL33, LOX

Caption: Activation of apoptosis and necroptosis mediated by IFN in MAP-infected macrophages. (a) Necroptosis pathway (https://www.genome.jp/pathway/bta04217, accessed on 29 June 2023). Necroptosis can be initiated by different stimuli, such as tumor necrosis factor (TNF), TNF-related apoptosis-inducing ligand (TRAIL), Fas ligand (FasL), interferon (IFN), LPS, viral DNA or RNA, and DNA damage agent, requiring the kinase activity of receptor-interacting protein 1 (RIPK1) and RIPK3. Its execution involves ROS generation, calcium overload, the opening of the mitochondrial permeability transition pore, mitochondrial fission, inflammatory response, and chromatinolysis. Candidate genes identified in our study that are involved in the necroptosis pathway are highlighted in orange: cPLA2—phospholipase 2, ANT—solute carrier family 25 (mitochondrial adenine nucleotide translocator) member 4/5/6/31, JNK—mitogen-activated protein kinase 9 (c-Jun N-terminal kinase), and TRAF5—TNF receptor-associated factor 5. (b) Recognition of MAP by Toll-like receptors (TLR) leads to polyubiquitination of TRAF3 (TNF-receptor associated factor 3), which activates IFN regulatory factor 3 (IRF3). The activated IRF3 enters the nucleus and promotes IFNI/III expression and release. Secreted IFNI/III then interacts with their specific receptors. Signal transducer and activator of transcription (STAT1/STAT2) heterodimers binds to enhancer elements which results in the production of proinflammatory and apoptotic factors such as nitric oxide (NO) and caspases 4 and 8. Since MAP blocks apoptosis, an increase in IFNɣ production might trigger necroptosis. (c) Cells dying by necroptosis show a necrotic phenotype, including swelling, membrane rupture, and MAP release. Created with BioRender.com.
